MNXR106022: Major Facilitator(MFS)

Reaction: (R)-3-hydroxybutanoate [side 1] + formate [side 2] = (R)-3-hydroxybutanoate [side 2] + formate [side 1]
Mass and charge balanced. Transport between compartments.
Compounds:
- (R)-3-hydroxybutanoate (MNXM1104965; chebi:10983), C4H7O3, charge -1, SMILES C[C@@H](O)CC(=O)[O-]
- formate (MNXM39; chebi:15740), CHO2, charge -1, SMILES [H]C(=O)[O-]
EC numbers: 2.A.1.13.1

The same reaction in each source database:
- BiGG r2120 (Major Facilitator(MFS)): Formate [cytosol] + (R)-3-Hydroxybutanoate [extracellular] = Formate [extracellular] + (R)-3-Hydroxybutanoate [cytosol]
- VMH r2120: (R)-3-hydroxybutyrate [cytosol] + Formate [extracellular] => (R)-3-hydroxybutyrate [extracellular] + Formate [cytosol]
